Epidermis, ovule epidermal
Gossypium hirsutum, GreenCells

Tissue: ovule epidermal

Published markers (1):
- evm.TU.Gh-A04G0819
